MNXR105734: Y+LAT2 Utilized transport

Reaction: L-leucine (MNXM1106761) [side 1] + Na(+) (MNXM27) [side 1] + L-tryptophan (MNXM741553) [side 2] = L-leucine (MNXM1106761) [side 2] + Na(+) (MNXM27) [side 2] + L-tryptophan (MNXM741553) [side 1]
Mass and charge balanced. Transport between compartments.
Compounds:
- L-leucine (MNXM1106761; chebi:57427), C6H13NO2, charge 0, SMILES CC(C)C[C@H]([NH3+])C(=O)[O-]
- Na(+) (MNXM27; chebi:29101), Na, charge 1, SMILES [Na+]
- L-tryptophan (MNXM741553; chebi:57912), C11H12N2O2, charge 0, SMILES [NH3+][C@@H](CC1=CNC2=C1C=CC=C2)C(=O)[O-]

The same reaction in each source database:
- BiGG r1812 (Y+LAT2 Utilized transport): L-Leucine [cytosol] + Sodium [cytosol] + L-Tryptophan [extracellular] = L-Tryptophan [cytosol] + L-Leucine [extracellular] + Sodium [extracellular]
- VMH r1812: Sodium [extracellular] + L-leucine [extracellular] + L-tryptophan [cytosol] => Sodium [cytosol] + L-leucine [cytosol] + L-tryptophan [extracellular]
